Rb1 (MGI:MGI:97874)
GO-CAM causal activity model. Organism: Mus musculus.

Annotated activities:
- Rb1 acts causally upstream of or within cell morphogenesis involved in neuron differentiation (occurs in sensory ganglion; results in morphogenesis of neuron) [PMID 7958874]
- Rb1 acts causally upstream of or within glial cell apoptotic process (occurs in central nervous system) [PMID 11549719]
- Rb1 acts causally upstream of or within digestive tract development (results in development of duodenum) [PMID 17257418]
- Rb1 acts causally upstream of or within hepatocyte apoptotic process (occurs in liver) [PMID 11549719]
- Rb1 acts causally upstream of or within negative regulation of transcription by RNA polymerase II (input Robo3) [PMID 12200151]
- Rb1 acts causally upstream of or within negative regulation of cell population proliferation [PMID 11246230, PMID 15843406]
- Rb1 acts causally upstream of or within glial cell apoptotic process (occurs in peripheral nervous system) [PMID 11549719]
- Rb1 acts causally upstream of or within enucleate erythrocyte differentiation [PMID 15616565]
- Rb1 acts causally upstream of or within neuron apoptotic process (occurs in peripheral nervous system) [PMID 11549719]
- Rb1 acts causally upstream of or within regulation of cell cycle [PMID 15898111]
- Rb1 acts causally upstream of or within negative regulation of smoothened signaling pathway [PMID 17257418]
- Rb1 acts causally upstream of or within positive regulation of transcription regulatory region DNA binding [PMID 25100735]
- Rb1 acts causally upstream of or within neuron apoptotic process (occurs in neuron; occurs in sensory ganglion) [PMID 7958874]
- Rb1 acts causally upstream of or within neuron apoptotic process (occurs in central nervous system) [PMID 11549719]
- Rb1 acts causally upstream of or within regulation of cell growth [PMID 25100735]
- Rb1 acts causally upstream of or within negative regulation of cell cycle [PMID 12853964]
- Rb1 acts causally upstream of or within G1/S transition of mitotic cell cycle [PMID 15831459]
- Rb1 acts causally upstream of or within negative regulation of mitotic cell cycle [PMID 8612582]
- Rb1 acts causally upstream of or within skeletal muscle cell differentiation [PMID 22147266]
- Rb1 acts causally upstream of or within cell division (occurs in cochlea; input auditory hair cell) [PMID 15843406]
- Rb1 acts causally upstream of or within negative regulation of gene expression [PMID 25100735]
- Rb1 acts causally upstream of or within negative regulation of transcription by RNA polymerase II [PMID 15870077]
- Rb1 acts causally upstream of or within digestive tract development (results in development of jejunum) [PMID 17257418]
- Rb1 acts causally upstream of or within negative regulation of G1/S transition of mitotic cell cycle [PMID 7958874]
- Rb1 acts causally upstream of or within negative regulation of epithelial cell proliferation (occurs in gut) [PMID 17257418]
- Rb1 acts causally upstream of or within positive regulation of macrophage differentiation (occurs in liver) [PMID 15616565]
- Rb1 acts causally upstream of or within positive regulation of transcription by RNA polymerase II [PMID 15701640, PMID 23487765]
- Rb1 acts causally upstream of or within neuron maturation (occurs in sensory ganglion; results in maturation of neuron) [PMID 7958874]
- Rb1 acts causally upstream of or within cell division (occurs in inner ear vestibular component; input auditory hair cell) [PMID 15843406]
- Rb1 acts causally upstream of or within cellular response to xenobiotic stimulus [PMID 24726645]
- Rb1 acts causally upstream of or within negative regulation of DNA-templated transcription [PMID 11331592]
- Rb1 acts causally upstream of or within tissue homeostasis [PMID 25100735]
- Rb1 acts causally upstream of or within striated muscle cell differentiation (occurs in axial muscle; results in acquisition of features of cell of skeletal muscle) [PMID 15542848]
- Rb1 acts causally upstream of or within neuron projection development [PMID 7958874]
- Rb1 acts causally upstream of or within regulation of mitotic cell cycle [PMID 15831459]
- Rb1 acts causally upstream of or within negative regulation of gene expression (input Nanos1) [PMID 25100735]
- Rb1 acts causally upstream of or within neuron differentiation (occurs in sensory ganglion; results in acquisition of features of neuron) [PMID 7958874]
- Rb1 has protein binding; input Pax2 [PMID 12200151]
- Rb1 has protein binding; input Mrfap1 [PMID 15367658]
- Rb1 has protein binding; input Cebpa [PMID 10082561]
- Rb1 has protein binding; input Neurod1 [PMID 15701640]
- Rb1 has protein binding; input Atad5 [PMID 15983387]
- Rb1 has protein binding; input Jarid2 [PMID 15870077]
- Rb1 has protein binding; input Nr4a1 [PMID 15701640]
- Rb1 has protein binding; input Ecd [PMID 19640839]
Other statements:
- Rb1 (located in nucleus (part of adrenocorticotropic hormone secreting cell; part of future neurohypophysis)) [PMID 15701640]
- Rb1 (located in nucleus (part of liver; part of macrophage)) [PMID 15616565]
- Rb1 (located in nucleus (part of white adipocyte)) [PMID 16513252]
- Rb1 (located in nucleus) [PMID 10082561]
- Rb1 (located in spindle) [PMID 15509711]
- Rb1 (part of transcription regulator complex) [PMID 10082561]